MNXR103427: Transport of 13-Cis-Retinoate

Reaction: 13-cis-retinoate [side 1] = 13-cis-retinoate [side 2]
Mass and charge balanced. Transport between compartments.
Compounds:
- 13-cis-retinoate (MNXM58377; chebi:169952), C20H27O2, charge -1, SMILES CC1=C(/C=C/C(C)=C/C=C/C(C)=C\C(=O)[O-])C(C)(C)CCC1

The same reaction in each source database:
- BiGG 13_CIS_RETNte (Transport of 13-Cis-Retinoate): 13-cis-retinoate [extracellular] = 13-cis-retinoate [cytosol]
- BiGG DM_13_cis_retn_n (13-cis-retinoate demand): 13-cis-retinoate [model boundary] = 13-cis-retinoate [nucleus]
- BiGG EX_13_cis_retn_e (Exchange of 13-Cis-Retinoate): 13-cis-retinoate [model boundary] = 13-cis-retinoate [extracellular]
- BiGG RAtn3 (13-cis-retinoic acid transport, nuclear): 13-cis-retinoate [nucleus] = 13-cis-retinoate [cytosol]
- BiGG RETNtr2 (Retinoic acid transport in ER (13-cis)): 13-cis-retinoate [endoplasmic reticulum] = 13-cis-retinoate [cytosol]
- VMH 13_CIS_RETNte: 13-cis-retinoate [cytosol] => 13-cis-retinoate [extracellular]
- VMH RAtn3: 13-cis-retinoate [cytosol] => 13-cis-retinoate [nucleus]
- VMH RETNtr2: 13-cis-retinoate [cytosol] => 13-cis-retinoate [endoplasmic reticulum]
